superpathway of L-lysine, L-threonine and L-methionine biosynthesis I (P4-PWY)

Organism: Pseudomonas aeruginosa PAO1
Source: PAMDB

Proteins:
homoserine dehydrogenase (hom, PA3736); Aspartate-semialdehyde dehydrogenase (asd, PA3117); Threonine synthase (thrC, PA3735); Succinyl-diaminopimelate desuccinylase (dapE, PA1162); Diaminopimelate decarboxylase (lysA, PA5277); Diaminopimelate epimerase (dapF, PA5278); 2,3,4,5-tetrahydropyridine-2,6-dicarboxylate N-succinyltransferase (dapD, PA3666); Arginine:Pyruvate Transaminas, AruH ASPAT (aruH, PA4976); Lysine-sensitive aspartokinase 3 (lysC, PA0904); Dihydrodipicolinate synthase (dapA, PA1010); Homoserine kinase (thrB, PA5495); 5-methyltetrahydropteroyltriglutamate--homocysteine methyltransferase (metE, PA1927); homoserine kinase (thrH, PA1757); probable aspartate-semialdehyde dehydrogenase (PA3116); probable dihydrodipicolinate synthetase (PA1254); probable dihydrodipicolinate synthetase (PA0223)

Metabolites:
Hydrogen ion; ATP; ADP; Water; NADPH; NADP+; phosphate; coenzyme A; Carbon dioxide; pyruvate; L-Cysteine; L-Threonine; oxaloacetate; succinate; 2-aminoprop-2-enoate; succinyl-CoA; L-aspartate; L-Homoserine; L-Methionine; L-Homocysteine; alpha-Ketoglutarate; L-glutamate; L-lysine; L-aspartyl-4-phosphate; L-Aspartate-semialdehyde; Diaminopimelic acid; Meso-2,6-Diaminoheptanedioate; (S)-2,3,4,5-tetrahydrodipicolinate; (2S,4S)-4-hydroxy-2,3,4,5-tetrahydrodipicolinate; O-phospho-L-homoserine; L-Cystathionine; O-succinyl-L-homoserine; N-succinyl-2-amino-6-ketopimelate; N-succinyl-L,L-2,6-diaminopimelate; N5-methyl--tetrahydropteroyl tri-L-glutamate; tetrahydropteroyl tri-L-glutamate